Reaction catalysed:
- Hydrolysis of terminal, non-reducing linear (1->3)-alpha-D-galactosidic residues, producing free D-galactose
Pathways recorded on its proteins:
- Glycan degradation (1)

Swiss-Prot proteins (7 in 6 organisms):
- Akkermansia muciniphila (strain ATCC BAA-835 / DSM 22959 / JCM 33894 / BCRC 81048 / CCUG 64013 / CIP 107961 / Muc): glaB (B2UNU8)
- Bacteroides fragilis (strain ATCC 25285 / DSM 2151 / CCUG 4856 / JCM 11019 / LMG 10263 / NCTC 9343 / Onslow / VPI 2553 / EN-2): glaB (Q5LGZ8)
- Bacteroides fragilis (strain YCH46): glaB (Q64XV2)
- Bacteroides thetaiotaomicron (strain ATCC 29148 / DSM 2079 / JCM 5827 / CCUG 10774 / NCTC 10582 / VPI-5482 / E50): glaB (Q89ZX0)
- Parabacteroides distasonis (strain ATCC 8503 / DSM 20701 / CIP 104284 / JCM 5825 / NCTC 11152): glaB (A6LFT2)
- Phocaeicola vulgatus (strain ATCC 8482 / DSM 1447 / JCM 5826 / CCUG 4940 / NBRC 14291 / NCTC 11154) (Bacteroides vulgatus): glaB1 (A6KWM0), glaB2 (A6L2M8)

This is EC 3.2.1.n2, blood group B linear chain alpha-1,3-galactosidase.
Class: Hydrolases (EC 3.-.-.-) > Glycosylases (EC 3.2.-.-) > Glycosidases, i.e. enzymes hydrolyzing O- and S-glycosyl compounds (EC 3.2.1.-)
